EARS2 (Homo sapiens): relations recorded in PathBank
Pathway Commons derived these pairs by rule from the database's reactions. Any PMIDs belong to those reactions, and may not test the pair.

EARS2 catalyses a step that follows the step catalysed by GOT1 [PMID 3346220, 7113743, 7460273]; TAT [PMID 6128088, 7999802].
EARS2 catalyses a step that precedes the step catalysed by ADSL; AK1; AMPD1; APRT; ASNS; DARS1; ENPP1; EPRS1; NARS1; PRPS1L1; SEPHS2.